RELA (Homo sapiens): relations recorded in PhosphoSitePlus

RELA has its phosphorylation controlled by CAMK4 [PMID 10521409, 11259436, 11359840, 12368228, 12419817, 12759443 and 169 more]; CHEK1 [PMID 15775976, 16424027, 21737676]; CHUK [PMID 7739562, 7878466, 9150141, 9660950, 10521409, 11259436 and 177 more]; CSNK1A1 [PMID 21712546, 23749302, 26082493]; CSNK1G1 [PMID 10521409, 11259436, 11359840, 12368228, 12419817, 12759443 and 169 more]; CSNK2A1 [PMID 10938077, 11259436, 12444159, 14963024, 15016307, 15856023 and 15 more]; GSK3B [PMID 15280197, 15465828, 16046471, 16148147, 16407239, 18201972 and 12 more]; IKBKB [PMID 7739562, 7878466, 9150141, 9660950, 10521409, 11259436 and 192 more]; IKBKE [PMID 10521409, 11259436, 11359840, 12368228, 12419817, 12759443 and 174 more]; PIM1 [PMID 9660950, 11027313, 11931769, 12230568, 12628924, 15516339 and 51 more]; PRKACA [PMID 9660950, 11027313, 11931769, 12230568, 12628924, 12881425 and 63 more]; PRKCA [PMID 7739562, 7878466, 9150141, 9660950, 10521409, 11259436 and 175 more]; PRKCZ [PMID 10356400, 11684013, 12881425, 15210811, 18025230, 19751727 and 11 more]; RPS6KA1 [PMID 9660950, 11027313, 11931769, 12230568, 12628924, 15516339 and 51 more]; RPS6KA3 [PMID 9660950, 11027313, 11931769, 12230568, 12628924, 15516339 and 51 more]; RPS6KA4 [PMID 9660950, 11027313, 11931769, 12230568, 12628924, 15516339 and 51 more]; RPS6KA5 [PMID 9660950, 11027313, 11931769, 12230568, 12628924, 12881425 and 58 more]; TBK1 [PMID 10521409, 11259436, 11359840, 12368228, 12419817, 12759443 and 169 more].
RELA has its state changed by CHUK [PMID 7739562, 7878466, 8601309, 9135156, 9150141, 9252186 and 199 more]; GSK3B [PMID 15280197, 15465828, 16046471, 16148147, 16407239, 17640567 and 14 more]; IKBKB [PMID 7739562, 7878466, 8601309, 9135156, 9150141, 9252186 and 216 more]; PRKCZ [PMID 10356400, 11684013, 12881425, 15210811, 18025230, 19751727 and 11 more]; RPS6KA1 [PMID 9660950, 11027313, 11931769, 12230568, 12628924, 15516339 and 51 more].